Diethylnitrosamine (part 6 of 18)
Rattus norvegicus, Comparative Toxicogenomics Database, MeSH D004052

- [Diethylnitrosamine co-treated with Phenobarbital] results in increased expression of DCAKD mRNA (PMID 25374375)
- [Diethylnitrosamine co-treated with Phenobarbital] results in increased methylation of DCAKD promoter (PMID 25374375)
- [Diethylnitrosamine co-treated with beta-Naphthoflavone] results in increased expression of DCLK1 mRNA (PMID 18164116)
- [Diethylnitrosamine co-treated with Thioacetamide] results in increased expression of DCN mRNA (PMID 28943392)
- [Diethylnitrosamine co-treated with Clofibric Acid] affects the expression of DCTPP1 mRNA (PMID 17602206)
- [Diethylnitrosamine co-treated with Thioacetamide] results in decreased expression of DCXR mRNA (PMID 28943392)
- [Diethylnitrosamine co-treated with Clofibric Acid] affects the expression of DDB1 mRNA (PMID 17602206)
- [indole-3-carbinol co-treated with Diethylnitrosamine co-treated with Acetylcysteine] results in decreased expression of DDHD1 mRNA (PMID 22129741)
- [Ascorbic Acid co-treated with kojic acid co-treated with Diethylnitrosamine] results in decreased expression of DDIT3 mRNA (PMID 18544905)
- [Diethylnitrosamine co-treated with Thioacetamide] results in increased expression of DDIT4L mRNA (PMID 28943392)
- [Diethylnitrosamine co-treated with Clofibric Acid] affects the expression of DDX21 mRNA (PMID 17602206)
- [Diethylnitrosamine co-treated with Clofibric Acid] affects the expression of DDX24 mRNA (PMID 17602206)
- [Diethylnitrosamine co-treated with Clofibric Acid] affects the expression of DDX56 mRNA (PMID 17602206)
- [Diethylnitrosamine co-treated with caffeic acid phenethyl ester] results in increased expression of DEAF1 mRNA (PMID 20360939)
- [Diethylnitrosamine co-treated with Thioacetamide] results in increased expression of DEFB1 mRNA (PMID 28943392)
- [indole-3-carbinol co-treated with Diethylnitrosamine co-treated with Acetylcysteine] results in decreased expression of DEFB12 mRNA (PMID 22129741)
- [indole-3-carbinol co-treated with Diethylnitrosamine co-treated with Acetylcysteine] results in decreased expression of DEFB18 mRNA (PMID 22129741)
- Acetylcysteine inhibits the reaction [[indole-3-carbinol co-treated with Diethylnitrosamine] results in increased expression of DEFB49 mRNA] (PMID 22129741)
- [indole-3-carbinol co-treated with Diethylnitrosamine co-treated with Acetylcysteine] results in decreased expression of DEFB49 mRNA (PMID 22129741)
- [indole-3-carbinol co-treated with Diethylnitrosamine] results in increased expression of DEFB49 mRNA (PMID 22129741)
- [Diethylnitrosamine co-treated with caffeic acid phenethyl ester] results in decreased expression of DEGS1 mRNA (PMID 20360939)
- [indole-3-carbinol co-treated with Diethylnitrosamine] results in increased expression of DERL3 mRNA (PMID 22129741)
- [Diethylnitrosamine co-treated with caffeic acid phenethyl ester] results in decreased expression of DGKB mRNA (PMID 20360939)
- [Diethylnitrosamine co-treated with Phenobarbital] results in decreased methylation of DGKI promoter (PMID 25374375)
- [Diethylnitrosamine co-treated with Phenobarbital] results in increased expression of DGKI mRNA (PMID 25374375)
- [Diethylnitrosamine co-treated with caffeic acid phenethyl ester] results in decreased expression of DHFR mRNA (PMID 20360939)
- [indole-3-carbinol co-treated with Diethylnitrosamine co-treated with Acetylcysteine] results in decreased expression of DHH mRNA (PMID 22129741)
- [Diethylnitrosamine co-treated with Clofibric Acid] affects the expression of DHODH mRNA (PMID 17602206)
- [3,4,5,4'-tetramethoxystilbene co-treated with Diethylnitrosamine co-treated with Phenobarbital] affects the expression of DIABLO mRNA (PMID 27048571)
- [Diethylnitrosamine co-treated with Clofibric Acid] affects the expression of DIABLO mRNA (PMID 17602206)
- [indole-3-carbinol co-treated with Diethylnitrosamine] results in increased expression of DIAPH3 mRNA (PMID 22129741)
- [Diethylnitrosamine co-treated with Clofibric Acid] affects the expression of DIO1 mRNA (PMID 17602206)
- [Diethylnitrosamine co-treated with beta-Naphthoflavone] results in increased expression of DIO2 mRNA (PMID 18164116)
- caffeic acid phenethyl ester inhibits the reaction [Diethylnitrosamine results in increased expression of DISC1 mRNA] (PMID 20360939)
- [Diethylnitrosamine co-treated with beta-Naphthoflavone] results in increased expression of DMBT1 mRNA (PMID 18164116)
- [Diethylnitrosamine co-treated with Thioacetamide] results in increased expression of DMBT1 mRNA (PMID 28943392)
- [Diethylnitrosamine co-treated with Clofibric Acid] affects the expression of DMGDH mRNA (PMID 17602206)
- [Diethylnitrosamine co-treated with caffeic acid phenethyl ester] results in decreased expression of DMRT1 mRNA (PMID 20360939)
- [indole-3-carbinol co-treated with Diethylnitrosamine co-treated with Acetylcysteine] results in decreased expression of DMRT1 mRNA (PMID 22129741)
- [Diethylnitrosamine co-treated with Thioacetamide] results in increased expression of DNAAF1 mRNA (PMID 28943392)
- [Diethylnitrosamine co-treated with caffeic acid phenethyl ester] results in decreased expression of DNAH10 mRNA (PMID 20360939)
- Acetylcysteine inhibits the reaction [[indole-3-carbinol co-treated with Diethylnitrosamine] results in increased expression of DNAH3 mRNA] (PMID 22129741)
- [indole-3-carbinol co-treated with Diethylnitrosamine] results in increased expression of DNAH3 mRNA (PMID 22129741)
- [Diethylnitrosamine co-treated with caffeic acid phenethyl ester] results in decreased expression of DNAH5 mRNA (PMID 20360939)
- [Diethylnitrosamine co-treated with beta-Naphthoflavone] results in decreased expression of DNAH9 mRNA (PMID 18164116)
- [indole-3-carbinol co-treated with Diethylnitrosamine co-treated with Acetylcysteine] results in decreased expression of DNAI1 mRNA (PMID 22129741)
- [Diethylnitrosamine co-treated with Clofibric Acid] affects the expression of DNAJA1 mRNA (PMID 17602206)
- [Diethylnitrosamine co-treated with kojic acid co-treated with Diethylnitrosamine] results in decreased expression of DNAJA1 mRNA (PMID 18544905)
- [Diethylnitrosamine co-treated with kojic acid co-treated with Diethylnitrosamine] results in decreased expression of DNAJA2 mRNA (PMID 18544905)
- [Diethylnitrosamine co-treated with kojic acid] results in increased expression of DNAJA2 mRNA (PMID 18544905)
- [Fenofibrate co-treated with Diethylnitrosamine] results in decreased expression of DNAJA2 mRNA (PMID 18253720)
- [Fenofibrate co-treated with Diethylnitrosamine] results in decreased expression of DNAJB1 mRNA (PMID 18253720)
- [Diethylnitrosamine co-treated with beta-Naphthoflavone] results in increased expression of DNM1 mRNA (PMID 18164116)
- [Diethylnitrosamine co-treated with beta-Naphthoflavone] results in increased expression of DNM1L mRNA (PMID 18164116)
- [Diethylnitrosamine co-treated with Methylcholanthrene] affects the expression of and affects the localization of DNMT1 protein (PMID 21163286)
- [Diethylnitrosamine co-treated with Methylcholanthrene] affects the expression of and affects the localization of DNMT3A protein (PMID 21163286)
- [Diethylnitrosamine co-treated with Clofibric Acid] affects the expression of DNPH1 mRNA (PMID 17602206)
- [indole-3-carbinol co-treated with Diethylnitrosamine] results in increased expression of DOCK3 mRNA (PMID 22129741)
- [Diethylnitrosamine co-treated with beta-Naphthoflavone] results in decreased expression of DOCK9 mRNA (PMID 18164116)
- [Diethylnitrosamine co-treated with beta-Naphthoflavone] results in increased expression of DPEP1 mRNA (PMID 18164116)
- [Diethylnitrosamine co-treated with Clofibric Acid] affects the expression of DPP4 mRNA (PMID 17602206)
- [Diethylnitrosamine co-treated with beta-Naphthoflavone] results in increased expression of DPP7 mRNA (PMID 18164116)
- [Diethylnitrosamine co-treated with Clofibric Acid] affects the expression of DPT mRNA (PMID 17602206)
- [Diethylnitrosamine co-treated with Clofibric Acid] affects the expression of DPY30 mRNA (PMID 17602206)
- [Diethylnitrosamine co-treated with Clofibric Acid] affects the expression of DPYD mRNA (PMID 17602206)
- [Diethylnitrosamine co-treated with kojic acid] results in increased expression of DPYD mRNA (PMID 18544905)
- [Diethylnitrosamine co-treated with caffeic acid phenethyl ester] results in decreased expression of DPYS mRNA (PMID 20360939)
- [Diethylnitrosamine co-treated with Clofibric Acid] affects the expression of DPYS mRNA (PMID 17602206)
- [Diethylnitrosamine co-treated with Thioacetamide] results in decreased expression of DPYS mRNA (PMID 28943392)
- [indole-3-carbinol co-treated with Diethylnitrosamine co-treated with Acetylcysteine] results in decreased expression of DSG1B mRNA (PMID 22129741)
- [indole-3-carbinol co-treated with Diethylnitrosamine] results in increased expression of DSG1B mRNA (PMID 22129741)
- [Diethylnitrosamine co-treated with beta-Naphthoflavone] results in increased expression of DTNB mRNA (PMID 18164116)
- [Clofibric Acid co-treated with Diethylnitrosamine] results in decreased expression of DUSP1 mRNA (PMID 15833021)
- [Diethylnitrosamine co-treated with Phenobarbital] results in decreased expression of DUSP1 mRNA (PMID 25374375)
- [Diethylnitrosamine co-treated with Phenobarbital] results in increased methylation of DUSP1 promoter (PMID 25374375)
- [Diethylnitrosamine co-treated with beta-Naphthoflavone] results in increased expression of DUSP13B mRNA (PMID 18164116)
- [indole-3-carbinol co-treated with Diethylnitrosamine] results in increased expression of DUSP13B mRNA (PMID 22129741)
- [Sorafenib co-treated with Methionine] inhibits the reaction [Diethylnitrosamine results in decreased expression of DUSP3 mRNA] (PMID 38367245)
- [Diethylnitrosamine co-treated with caffeic acid phenethyl ester] results in increased expression of DUSP6 mRNA (PMID 20360939)
- [Diethylnitrosamine co-treated with Clofibric Acid] affects the expression of DVL1 mRNA (PMID 17602206)
- [Diethylnitrosamine co-treated with beta-Naphthoflavone] results in decreased expression of DXO mRNA (PMID 18164116)
- [Diethylnitrosamine co-treated with Clofibric Acid] affects the expression of DYNC1LI2 mRNA (PMID 17602206)
- [Diethylnitrosamine co-treated with Clofibric Acid] affects the expression of DYNLL1 mRNA (PMID 17602206)
- [Diethylnitrosamine co-treated with Clofibric Acid] affects the expression of DYNLL2 mRNA (PMID 17602206)
- [Diethylnitrosamine co-treated with beta-Naphthoflavone] results in increased expression of DZIP1L mRNA (PMID 18164116)
- [Diethylnitrosamine co-treated with caffeic acid phenethyl ester] results in decreased expression of E2F6 mRNA (PMID 20360939)
- [Diethylnitrosamine co-treated with Clofibric Acid] affects the expression of EBNA1BP2 mRNA (PMID 17602206)
- [Diethylnitrosamine co-treated with Thioacetamide] results in decreased expression of EBP mRNA (PMID 28943392)
- [Diethylnitrosamine co-treated with Phenobarbital] results in decreased expression of EBPL mRNA (PMID 25374375)
- [Diethylnitrosamine co-treated with Phenobarbital] results in increased methylation of EBPL promoter (PMID 25374375)
- [Diethylnitrosamine co-treated with Phenobarbital] results in decreased expression of ECHDC2 mRNA (PMID 25374375)
- [Diethylnitrosamine co-treated with Phenobarbital] results in increased methylation of ECHDC2 promoter (PMID 25374375)
- [Diethylnitrosamine co-treated with caffeic acid phenethyl ester] results in decreased expression of ECHS1 mRNA (PMID 20360939)
- Copper promotes the reaction [[Iron co-treated with Diethylnitrosamine] results in increased expression of EDN1 protein] (PMID 20302851)
- Dahuang Zhechong pill inhibits the reaction [Diethylnitrosamine results in increased expression of EDN1 protein] (PMID 36731809)
- [Iron co-treated with Diethylnitrosamine] results in increased expression of EDN1 protein (PMID 20302851)
- [Diethylnitrosamine co-treated with Clofibric Acid] affects the expression of EEF1E1 mRNA (PMID 17602206)
- [indole-3-carbinol co-treated with Diethylnitrosamine] results in increased expression of EEIG2 mRNA (PMID 22129741)
- [indole-3-carbinol co-treated with Diethylnitrosamine co-treated with Acetylcysteine] results in decreased expression of EFCAB3 mRNA (PMID 22129741)
- [Diethylnitrosamine co-treated with beta-Naphthoflavone] results in increased expression of EFEMP2 mRNA (PMID 18164116)
- [indole-3-carbinol co-treated with Diethylnitrosamine co-treated with Acetylcysteine] results in decreased expression of EFNA1 mRNA (PMID 22129741)
- [indole-3-carbinol co-treated with Diethylnitrosamine] results in increased expression of EGFLAM mRNA (PMID 22129741)
- Curcumin inhibits the reaction [Diethylnitrosamine results in increased expression of EGFR mRNA] (PMID 37858842)
- [Diethylnitrosamine co-treated with Carbon Tetrachloride] results in increased phosphorylation of EGFR protein (PMID 29923357)
- [Diethylnitrosamine co-treated with Tetrachlorodibenzodioxin] results in decreased expression of EGFR protein (PMID 8403215)
- [Diethylnitrosamine co-treated with Thioacetamide] results in decreased expression of EGFR mRNA (PMID 28943392)
- Plant Extracts inhibits the reaction [[Diethylnitrosamine co-treated with Carbon Tetrachloride] results in increased phosphorylation of EGFR protein] (PMID 29923357)
- turmeric extract inhibits the reaction [Diethylnitrosamine results in increased expression of EGFR mRNA] (PMID 37858842)
- [Diethylnitrosamine co-treated with beta-Naphthoflavone] results in increased expression of EGLN3 mRNA (PMID 18164116)
- [Diethylnitrosamine co-treated with beta-Naphthoflavone] results in decreased expression of EGR1 mRNA (PMID 18164116)
- [Diethylnitrosamine co-treated with kojic acid co-treated with Diethylnitrosamine] results in increased expression of EGR1 mRNA (PMID 18544905)
- [Diethylnitrosamine co-treated with beta-Naphthoflavone] results in increased expression of EHD2 mRNA (PMID 18164116)
- [Diethylnitrosamine co-treated with beta-Naphthoflavone] results in increased expression of EHD4 mRNA (PMID 18164116)
- [Diethylnitrosamine co-treated with Clofibric Acid] affects the expression of EHHADH mRNA (PMID 17602206)
- [Diethylnitrosamine co-treated with Thioacetamide] results in decreased expression of EHHADH mRNA (PMID 28943392)
- [Diethylnitrosamine co-treated with Clofibric Acid] affects the expression of EIF2S2 mRNA (PMID 17602206)
- [Diethylnitrosamine co-treated with Clofibric Acid] affects the expression of EIF3B mRNA (PMID 17602206)
- [Diethylnitrosamine co-treated with Clofibric Acid] affects the expression of EIF3C mRNA (PMID 17602206)
- [Diethylnitrosamine co-treated with Clofibric Acid] affects the expression of EIF3G mRNA (PMID 17602206)
- [Diethylnitrosamine co-treated with Clofibric Acid] affects the expression of EIF3H mRNA (PMID 17602206)
- [Diethylnitrosamine co-treated with Clofibric Acid] affects the expression of EIF3K mRNA (PMID 17602206)
- [Diethylnitrosamine co-treated with Clofibric Acid] affects the expression of EIF3L mRNA (PMID 17602206)
- [Diethylnitrosamine co-treated with Clofibric Acid] affects the expression of EIF5A mRNA (PMID 17602206)
- [Diethylnitrosamine co-treated with Phenobarbital] results in decreased expression of ELL mRNA (PMID 25374375)
- [Diethylnitrosamine co-treated with Phenobarbital] results in increased methylation of ELL promoter (PMID 25374375)
- [Diethylnitrosamine co-treated with beta-Naphthoflavone] results in increased expression of ELN mRNA (PMID 18164116)
- [indole-3-carbinol co-treated with Diethylnitrosamine co-treated with Acetylcysteine] results in decreased expression of EMILIN2 mRNA (PMID 22129741)
- [Diethylnitrosamine co-treated with beta-Naphthoflavone] results in increased expression of EMP1 mRNA (PMID 18164116)
- [Diethylnitrosamine co-treated with beta-Naphthoflavone] results in increased expression of ENC1 mRNA (PMID 18164116)
- [Diethylnitrosamine co-treated with Thioacetamide] results in increased expression of ENC1 mRNA (PMID 28943392)
- [indole-3-carbinol co-treated with Diethylnitrosamine] results in increased expression of ENC1 mRNA (PMID 22129741)
- [Diethylnitrosamine co-treated with Clofibric Acid] affects the expression of ENG mRNA (PMID 17602206)
- [2-Acetylaminofluorene co-treated with Diethylnitrosamine] results in increased expression of ENO1 mRNA (PMID 16158176)
- [Diethylnitrosamine co-treated with 2-Acetylaminofluorene] results in increased expression of ENO1 mRNA (PMID 14656948)
- [Diethylnitrosamine co-treated with Clofibric Acid] affects the expression of ENPEP mRNA (PMID 17602206)
- [Diethylnitrosamine co-treated with beta-Naphthoflavone] results in increased expression of ENPP5 mRNA (PMID 18164116)
- [indole-3-carbinol co-treated with Diethylnitrosamine co-treated with Acetylcysteine] results in decreased expression of ENPP7 mRNA (PMID 22129741)
- [Diethylnitrosamine co-treated with beta-Naphthoflavone] results in increased expression of ENTPD2 mRNA (PMID 18164116)
- [Diethylnitrosamine co-treated with Thioacetamide] results in increased expression of ENTPD5 mRNA (PMID 28943392)
- [indole-3-carbinol co-treated with Diethylnitrosamine co-treated with Acetylcysteine] results in decreased expression of ENTREP1 mRNA (PMID 22129741)
- [Diethylnitrosamine co-treated with beta-Naphthoflavone] results in increased expression of EPCAM mRNA (PMID 18164116)
- [Diethylnitrosamine co-treated with beta-Naphthoflavone] results in increased expression of EPDR1 mRNA (PMID 18164116)
- [Diethylnitrosamine co-treated with Thioacetamide] results in decreased expression of EPHA8 mRNA (PMID 28943392)
- [indole-3-carbinol co-treated with Diethylnitrosamine co-treated with Acetylcysteine] results in decreased expression of EPHB1 mRNA (PMID 22129741)
- 1,2,4-triazole analog inhibits the reaction [[Diethylnitrosamine co-treated with Carbon Tetrachloride] results in increased expression of EPHB4 protein] (PMID 28693887)
- [Diethylnitrosamine co-treated with Carbon Tetrachloride] results in increased expression of EPHB4 protein (PMID 28693887)
- [Diethylnitrosamine co-treated with kojic acid co-treated with Diethylnitrosamine] results in decreased expression of EPHX1 mRNA (PMID 18544905)
- [Diethylnitrosamine co-treated with kojic acid] results in increased expression of EPHX1 mRNA (PMID 18544905)
- [Diethylnitrosamine co-treated with Thioacetamide] results in increased expression of EPHX1 mRNA (PMID 28943392)
- [Phenobarbital co-treated with Diethylnitrosamine] results in increased expression of EPHX1 protein (PMID 20935162)
- [Diethylnitrosamine co-treated with kojic acid co-treated with Diethylnitrosamine] results in decreased expression of EPHX2 mRNA (PMID 18544905)
- [Diethylnitrosamine co-treated with kojic acid] results in increased expression of EPHX2 mRNA (PMID 18544905)
- [Diethylnitrosamine co-treated with beta-Naphthoflavone] results in decreased expression of EPS15 mRNA (PMID 18164116)
- [indole-3-carbinol co-treated with Diethylnitrosamine co-treated with Acetylcysteine] results in decreased expression of EPS8 mRNA (PMID 22129741)
- [Diethylnitrosamine co-treated with Clofibric Acid] affects the expression of ERCC3 mRNA (PMID 17602206)
- [Diethylnitrosamine co-treated with kojic acid co-treated with Diethylnitrosamine] results in decreased expression of ERCC3 mRNA (PMID 18544905)
- [Diethylnitrosamine co-treated with Clofibric Acid] affects the expression of ERP29 mRNA (PMID 17602206)
- [Diethylnitrosamine co-treated with beta-Naphthoflavone] results in increased expression of ESM1 mRNA (PMID 18164116)
- [bisphenol A co-treated with Diethylhexyl Phthalate co-treated with Diethylnitrosamine] results in increased expression of ESR1 mRNA (PMID 36608567)
- [bisphenol A co-treated with Diethylhexyl Phthalate co-treated with Diethylnitrosamine] results in increased expression of ESR1 protein (PMID 36608567)
- [bisphenol A co-treated with Diethylhexyl Phthalate] promotes the reaction [[Diethylnitrosamine co-treated with Methylnitrosourea co-treated with diisopropanolnitrosamine] results in increased expression of ESR1 mRNA] (PMID 34186418)
- [bisphenol A co-treated with Diethylhexyl Phthalate] promotes the reaction [[Diethylnitrosamine co-treated with Methylnitrosourea co-treated with diisopropanolnitrosamine] results in increased expression of ESR1 protein] (PMID 34186418)
- [bisphenol A co-treated with Diethylnitrosamine co-treated with Methylnitrosourea co-treated with diisopropanolnitrosamine] results in increased expression of ESR1 mRNA (PMID 34186418)
- [bisphenol A co-treated with Diethylnitrosamine co-treated with Methylnitrosourea co-treated with diisopropanolnitrosamine] results in increased expression of ESR1 protein (PMID 34186418)
- [bisphenol A co-treated with Diethylnitrosamine] results in increased expression of ESR1 mRNA (PMID 36608567)
- [bisphenol A co-treated with Diethylnitrosamine] results in increased expression of ESR1 protein (PMID 36608567)
- [Diethylhexyl Phthalate co-treated with Diethylnitrosamine co-treated with Methylnitrosourea co-treated with diisopropanolnitrosamine] results in increased expression of ESR1 mRNA (PMID 34186418)
- [Diethylhexyl Phthalate co-treated with Diethylnitrosamine co-treated with Methylnitrosourea co-treated with diisopropanolnitrosamine] results in increased expression of ESR1 protein (PMID 34186418)
- [Diethylhexyl Phthalate co-treated with Diethylnitrosamine] results in increased expression of ESR1 mRNA (PMID 36608567)
- [Diethylhexyl Phthalate co-treated with Diethylnitrosamine] results in increased expression of ESR1 protein (PMID 36608567)
- [Diethylnitrosamine co-treated with Methylnitrosourea co-treated with diisopropanolnitrosamine] results in increased expression of ESR1 mRNA (PMID 34186418)
- [Diethylnitrosamine co-treated with Methylnitrosourea co-treated with diisopropanolnitrosamine] results in increased expression of ESR1 protein (PMID 34186418)
- [bisphenol A co-treated with Diethylhexyl Phthalate] promotes the reaction [Diethylnitrosamine results in increased expression of ESR2 mRNA] (PMID 36608567)
- [bisphenol A co-treated with Diethylhexyl Phthalate] promotes the reaction [Diethylnitrosamine results in increased expression of ESR2 protein] (PMID 36608567)
- [bisphenol A co-treated with Diethylnitrosamine] results in increased expression of ESR2 protein (PMID 36608567)
- bisphenol A promotes the reaction [[Diethylhexyl Phthalate co-treated with Diethylnitrosamine] results in increased expression of ESR2 protein] (PMID 36608567)
- bisphenol A promotes the reaction [Diethylnitrosamine results in increased expression of ESR2 mRNA] (PMID 36608567)
- [Diethylhexyl Phthalate co-treated with Diethylnitrosamine] results in increased expression of ESR2 mRNA (PMID 36608567)
- [Diethylhexyl Phthalate co-treated with Diethylnitrosamine] results in increased expression of ESR2 protein (PMID 36608567)
- [Diethylnitrosamine co-treated with Thioacetamide] results in decreased expression of ETHE1 mRNA (PMID 28943392)
- [Diethylnitrosamine co-treated with Clofibric Acid] affects the expression of ETNK1 mRNA (PMID 17602206)
- [Diethylnitrosamine co-treated with caffeic acid phenethyl ester] results in decreased expression of ETS1 mRNA (PMID 20360939)
- [Diethylnitrosamine co-treated with Clofibric Acid] affects the expression of EXOSC5 mRNA (PMID 17602206)
- [Diethylnitrosamine co-treated with Clofibric Acid] affects the expression of EXOSC7 mRNA (PMID 17602206)
- [indole-3-carbinol co-treated with Diethylnitrosamine] results in increased expression of EYA1 mRNA (PMID 22129741)
- [Diethylnitrosamine co-treated with beta-Naphthoflavone] results in increased expression of EZR mRNA (PMID 18164116)
- [Diethylnitrosamine co-treated with Clofibric Acid] affects the expression of EZR mRNA (PMID 17602206)
- [Diethylnitrosamine co-treated with Thioacetamide] results in increased expression of EZR mRNA (PMID 28943392)
- [Diethylnitrosamine co-treated with Thioacetamide] results in decreased expression of F10 mRNA (PMID 28943392)
- [indole-3-carbinol co-treated with Diethylnitrosamine co-treated with Acetylcysteine] results in decreased expression of F13A1 mRNA (PMID 22129741)
- [Diethylnitrosamine co-treated with Clofibric Acid] affects the expression of F5 mRNA (PMID 17602206)
- [Diethylnitrosamine co-treated with Thioacetamide] results in decreased expression of FAAH mRNA (PMID 28943392)
- [Diethylnitrosamine co-treated with Thioacetamide] results in decreased expression of FABP1 mRNA (PMID 28943392)
- [Phenobarbital co-treated with Diethylnitrosamine] results in decreased expression of FABP1 protein (PMID 20935162)
- [Diethylnitrosamine co-treated with Thioacetamide] results in increased expression of FABP2 mRNA (PMID 28943392)
- [Diethylnitrosamine co-treated with beta-Naphthoflavone] results in increased expression of FABP4 mRNA (PMID 18164116)
- [Diethylnitrosamine co-treated with Thioacetamide] results in increased expression of FABP5 mRNA (PMID 28943392)
- [Diethylnitrosamine co-treated with caffeic acid phenethyl ester] results in decreased expression of FABP7 mRNA (PMID 20360939)
- [Diethylnitrosamine co-treated with beta-Naphthoflavone] results in increased expression of FADS1 mRNA (PMID 18164116)
- [Diethylnitrosamine co-treated with Thioacetamide] results in decreased expression of FADS1 mRNA (PMID 28943392)
- [indole-3-carbinol co-treated with Diethylnitrosamine co-treated with Acetylcysteine] results in decreased expression of FADS2 mRNA (PMID 22129741)
- [indole-3-carbinol co-treated with Diethylnitrosamine co-treated with Acetylcysteine] results in decreased expression of FAM114A1 mRNA (PMID 22129741)
- [indole-3-carbinol co-treated with Diethylnitrosamine co-treated with Acetylcysteine] results in decreased expression of FAM114A2 mRNA (PMID 22129741)
- [Diethylnitrosamine co-treated with Phenobarbital co-treated with Dietary Fats] results in increased expression of FAM134B protein (PMID 36657701)
- [indole-3-carbinol co-treated with Diethylnitrosamine co-treated with Acetylcysteine] results in decreased expression of FAM13A mRNA (PMID 22129741)
- [indole-3-carbinol co-treated with Diethylnitrosamine co-treated with Acetylcysteine] results in decreased expression of FAM186A mRNA (PMID 22129741)
- [Diethylnitrosamine co-treated with Clofibric Acid] affects the expression of FAM89A mRNA (PMID 17602206)
- [Diethylnitrosamine co-treated with beta-Naphthoflavone] results in increased expression of FAR1 mRNA (PMID 18164116)
- [indole-3-carbinol co-treated with Diethylnitrosamine co-treated with Acetylcysteine] results in decreased expression of FAR1 mRNA (PMID 22129741)
- [indole-3-carbinol co-treated with Diethylnitrosamine] results in increased expression of FAR2 mRNA (PMID 22129741)
- [Diethylnitrosamine co-treated with Clofibric Acid] affects the expression of FARSB mRNA (PMID 17602206)
- [Diethylnitrosamine co-treated with thiosalicylic acid] results in increased expression of FAS mRNA (PMID 19427195)
- [Diethylnitrosamine co-treated with thiosalicylic acid] results in increased expression of FAS protein (PMID 19427195)
- thiosalicylic acid inhibits the reaction [Diethylnitrosamine results in decreased expression of FASL mRNA] (PMID 19427195)
- [Diethylnitrosamine co-treated with Thioacetamide] results in decreased expression of FASN mRNA (PMID 28943392)
- [Diethylnitrosamine co-treated with Thioacetamide] results in increased expression of FAT1 mRNA (PMID 28943392)
- [Diethylnitrosamine co-treated with beta-Naphthoflavone] results in increased expression of FBLIM1 mRNA (PMID 18164116)
- [Diethylnitrosamine co-treated with beta-Naphthoflavone] results in increased expression of FBLN2 mRNA (PMID 18164116)
- [Diethylnitrosamine co-treated with beta-Naphthoflavone] results in increased expression of FBLN5 mRNA (PMID 18164116)
- [Diethylnitrosamine co-treated with Clofibric Acid] affects the expression of FBXO9 mRNA (PMID 17602206)
- [Diethylnitrosamine co-treated with Thioacetamide] results in increased expression of FCER1G mRNA (PMID 28943392)
- [Diethylnitrosamine co-treated with Clofibric Acid] affects the expression of FCGR2B mRNA (PMID 17602206)
- [Diethylnitrosamine co-treated with beta-Naphthoflavone] results in decreased expression of FCNA mRNA (PMID 18164116)
- [Diethylnitrosamine co-treated with Clofibric Acid] affects the expression of FDPS mRNA (PMID 17602206)
- [Diethylnitrosamine co-treated with beta-Naphthoflavone] results in decreased expression of FDX1 mRNA (PMID 18164116)
- [indole-3-carbinol co-treated with Diethylnitrosamine co-treated with Acetylcysteine] results in decreased expression of FER1L5 mRNA (PMID 22129741)
- [Diethylnitrosamine co-treated with Clofibric Acid] affects the expression of FEZ2 mRNA (PMID 17602206)
- [Diethylnitrosamine co-treated with Clofibric Acid] affects the expression of FGA mRNA (PMID 17602206)
- [indole-3-carbinol co-treated with Diethylnitrosamine] results in increased expression of FGF1 mRNA (PMID 22129741)
- [indole-3-carbinol co-treated with Diethylnitrosamine co-treated with Acetylcysteine] results in decreased expression of FGF12 mRNA (PMID 22129741)
- Acetylcysteine inhibits the reaction [[indole-3-carbinol co-treated with Diethylnitrosamine] results in increased expression of FGF21 mRNA] (PMID 22129741)
